fusarinine-C ornithinesterase (EC 3.1.1.48): catalytic mechanism

EstB is an esterase from Burkholderia gladioli whose physiological function is the hydrolysis of an N5-acyl-L-ornithine ester with moderate S-enantioselectivity. It is also known to act on short-chain (C4-C6) fatty acid esters and triglycerides, including tertiary alcohol esters (e.g. linalyl acetate). It also shows activity on p-nitrophenyl esters is generally higher than on o-nitrophenyl esters. The Burkholderia gladioli protein is known to be strongly inhibited by eserin, NaF, HgCl2, SDS and Triton X-100. The primary structure exhibits homology to esterases from family VIII, which are related to class C beta-lactamases. However, catalytic activity is located within the 'beta-lactamase' motif and not the 'esterase' motif. Despite structural similarity with peptidases and class C beta-lactamases, EstB shows no activity with peptides or beta-lactamases.
Reference protein: Esterase EstB, estB (Q9KX40) of Burkholderia gladioli (Pseudomonas marginata) (Phytomonas marginata)
Reaction: N(5)-acyl-L-ornithine ester(1+) (CHEBI:83412) + water (CHEBI:15377) => N(5)-acyl-L-ornithine zwitterion (CHEBI:58111) + alcohol (CHEBI:30879) + hydron (CHEBI:15378)

Catalytic residues:
- Val351 (Val351 in PDB 1ci8 chain A, CATH 3.40.710.10), main-N: electrostatic stabiliser
- Ser75 (Ser75 in PDB 1ci8 chain A, CATH 3.40.710.10): covalent catalysis, proton shuttle (general acid/base)
- Lys78 (Lys78 in PDB 1ci8 chain A, CATH 3.40.710.10): activator, electrostatic stabiliser, proton shuttle (general acid/base)
- Tyr181 (Tyr181 in PDB 1ci8 chain A, CATH 3.40.710.10): activator, proton shuttle (general acid/base)
- Ser75 (Ser75 in PDB 1ci8 chain A, CATH 3.40.710.10), main-N: electrostatic stabiliser
- Trp348 (Trp348 in PDB 1ci8 chain A, CATH 3.40.710.10): activator, electrostatic stabiliser, steric role
- His253 (His253 in PDB 1ci8 chain A, CATH 3.40.710.10): steric role
- Val351 (Val351 in PDB 1ci8 chain A, CATH 3.40.710.10): electrostatic stabiliser, steric role
- Asp186 (Asp186 in PDB 1ci8 chain A, CATH 3.40.710.10): hydrogen bond acceptor, proton shuttle (general acid/base)
- Leu135 (Leu135 in PDB 1ci8 chain A, CATH 3.40.710.10): steric role
- Ile152 (Ile152 in PDB 1ci8 chain A, CATH 3.40.710.10): steric role
- Tyr133 (Tyr133 in PDB 1ci8 chain A, CATH 3.40.710.10): hydrogen bond acceptor, hydrogen bond donor, proton shuttle (general acid/base)

Mechanism proposal 1 (rating 3 of 3): Computational studies on the pKa and proton relay chains in the active site of EstB have suggested the following mechanism: Ser75 is activated by bonds to Tyr181 (held in place by H-bonds with Lys 78 and Trp 348 side chains). Ser75 is deprotonated by a proton relay chain that involves Lys78, Tyr133, HOH and Asp186. Once activated, Ser75 initiates the nucleophilic attack on the substrate. The main chain amide groups of Ser 75 and Val 351 can hydrogen bond to the ester substrate, activating the ester bond as an electrophile. The intermediate collapses, acylating Ser 75. The hydroxyl leaving group is protonated through the same proton relay chain as in step 1. Deacylation of the acyl-enzyme is by hydrolysis, the catalytic residues playing the same roles as they did in the acylation steps.
Step 1. 
References: Theoretical Study of the Mechanism of Proton Transfer in the Esterase Estb fromBurkholderia Gladioli (PMID:21910435); Inverting enantioselectivity of Burkholderia gladioli esterase EstB by directed and designed evolution (PMID:17147964); EstB from Burkholderia gladioli: A novel esterase with a β-lactamase fold reveals steric factors to discriminate between esterolytic and β-lactam cleaving activity (PMID:11847270); A novel esterase from Burkholderia gladioli which shows high deacetylation activity on cephalosporins is related to β-lactamases and dd-peptidases (PMID:11472796)

Mechanism proposal 2 (rating 2 of 3): Despite the lack of beta-lactamase activity, the mechanism of EstB is thought to be similar to that of the similar P99 beta-lactamase. The mechanism can be described as follows: Lys 78 and Trp 348 side chains hydrogen bond to Tyr 181, decreasing Tyr 181 pKa and allowing Tyr 181 to exist as the phenolate anion. Tyr 181 can then activate Ser 75 as a nucleophile by deprotonation. The main chain NH groups of Ser 75 and Val 351 can hydrogen bond to the ester substrate, activating the ester bond as an electrophile. Ser 75 attacks the carbon of the substrate ester. A tetrahedral intermediate is formed. Ser 75 and Val 351 main chain NHs stabilise the charge on this intermediate and the preceding transition state. The intermediate collapses, acylating Ser 75. The hydroxyl leaving group is protonated by Tyr 181. Deacylation of the acyl-enzyme is by hydrolysis, the catalytic residues playing the same roles as they did in the acylation steps.
Step 1. 
References: EstB from Burkholderia gladioli: A novel esterase with a β-lactamase fold reveals steric factors to discriminate between esterolytic and β-lactam cleaving activity (PMID:11847270); A novel esterase from Burkholderia gladioli which shows high deacetylation activity on cephalosporins is related to β-lactamases and dd-peptidases (PMID:11472796); Inverting enantioselectivity of Burkholderia gladioli esterase EstB by directed and designed evolution (PMID:17147964)
